Relations of Homo sapiens TAF1D in Comparative Toxicogenomics Database, through Pathway Commons
Pathway Commons computed the links between genes from records about chemicals. Many just mean that two genes share a chemical or a treatment in the cited papers.

TAF1D has its expression controlled by NOG [PMID 27188386].
TAF1D is affected by (-)-epigallocatechin 3-gallate [PMID 22079256]; 2,2',4,4'-Tetrabromodiphenyl ether [PMID 19095052]; Arsenic [PMID 16835338]; Arsenic Trioxide [PMID 22521957]; CGP 52608 [PMID 28238834]; DDT [PMID 25014179]; FR900359 [PMID 37730182]; Lactic Acid [PMID 30851411]; N(alpha)-methyl-L-tryptophan [PMID 31054353]; Vincristine [PMID 23649840]; Vitamin E [PMID 19244175]; aflatoxin M1 [PMID 30928695]; alpha phellandrene [PMID 25075043]; aristolochic acid A [PMID 33212167]; bisphenol A [PMID 25181051, 29275510, 30816183, 30903817, 32528016, 33221593 and 2 more]; cadmium dichloride [PMID 21457566, 26472689]; carbamazepine [PMID 25979313]; chromium(6+) [PMID 30690063]; cisplatin [PMID 27392435]; cobalt dichloride [PMID 19376846]; cyclosporin A [PMID 20106945, 25562108, 27989131]; dicrotophos [PMID 28302478]; diethylstilbestrol [PMID 36621641]; diuron [PMID 35967413]; dorsomorphin [PMID 27188386].
TAF1D is affected by leflunomide [PMID 28988120]; methyl methanesulfonate [PMID 23649840]; methylmercury chloride [PMID 20864626, 28001369]; methylparaben [PMID 31745603]; ozone [PMID 35430440]; phenobarbital [PMID 19159669]; potassium chromate [PMID 22079256]; sodium arsenite [PMID 20883709, 28595984, 34032870]; sodium dichromate [PMID 17685462, 25993096]; temozolomide [PMID 31758290]; trichostatin A [PMID 24935251, 26272509, 27188386]; valproic acid [PMID 23179753, 25192806, 26272509, 27188386].
TAF1D is in a complex with RORA.